3,3-dibromoflavanone
Mus musculus, Comparative Toxicogenomics Database, MeSH C586245

Effects on cell and tissue processes:
- 3,3-dibromoflavanone results in decreased response to heat, in Foot (PMID 23624290)
- [3,3-dibromoflavanone results in decreased response to heat] which results in decreased response to pain, in Foot (PMID 23624290)
- 3,3-dibromoflavanone results in decreased response to pain, in Foot (PMID 23624290)
